SLAIN2: innate immunity interactions
Curated in InnateDB. Organism: Homo sapiens.

- APP interacts with SLAIN2 (physical association). protein array, PMID 21832049
- Phosphorylation of SLAIN2 by SRPK2 (phosphorylation reaction; SRPK2 as enzyme, SLAIN2 as enzyme target). protein kinase assay, PMID 23602568
- Phosphorylation of SLAIN2 by SRPK1 (phosphorylation reaction; SRPK1 as enzyme, SLAIN2 as enzyme target). protein kinase assay, PMID 23602568